Organism: Rattus norvegicus
Source: miRTarBase
Content: experimentally tested microRNA to target interactions; genes are those of the organism named

Repressed targets with strong evidence (1):
- Ing5 (inhibitor of growth family, member 5): Luciferase reporter assay, Microarray, qRT-PCR, Western blot; PMID 22384930

microRNA: rno-miR-193a-3p
